OptFlux repository model iCAC490: selenoamino acid metabolism
Organism: Clostridium acetobutylicum ATCC 824
12 reactions and 5 genes.

1. ATP:L-selenomethione S-adenosyltransferase, EC 2.5.1.6
   H2O + ATP + 0.1 H+ + L-Selenomethionine <=> Orthophosphate + Diphosphate + Se-Adenosylselenomethionine  (cytoplasm)
   Genes: Unassigned

2. NaN, EC 2.1.1.-
   Se-Adenosylselenomethionine + R <=> Se-Adenosyl-L-selenohomocysteine + CH3-R  (cytoplasm)
   Genes: Unassigned

3. Selenomethionine:tRNAMet ligase (AMP-forming), EC 6.1.1.10
   ATP + tRNA(Met) + L-Selenomethionine <=> Diphosphate + AMP + Selenomethionyl-tRNA(Met)  (cytoplasm)
   Genes: CAC2991

4. AMP,sulfite:(acceptor) oxidoreductase, EC 1.8.99.2
   AMP + 2 Ferricytochrome c + Selenite <=> 2 Ferrocytochrome c + Adenylylselenate|Adenylylselenate|Adenosine-5-phosphoselenate  (cytoplasm)
   Genes: CAC0104

5. ATP:adenylylsulfate 3'-phosphotransferase, EC 2.7.1.25
   ATP + Adenylylselenate|Adenylylselenate|Adenosine-5-phosphoselenate <=> ADP + 0.91 H+ + 3-Phosphoadenylylselenate|3-Phosphoadenylylselenate|3-Phosphoadenosine-5-phosphoselanate  (cytoplasm)
   Genes: CAC0103

6. ATP:selenate adenylyltransferase, EC 2.7.7.4
   ATP + Selenate|Selenate|Selenic acid <=> Diphosphate + 0.37 H+ + Adenylylselenate|Adenylylselenate|Adenosine-5-phosphoselenate  (cytoplasm)
   Genes: Unassigned

7. Selenocysteine reductase, EC 4.4.1.16
   Reduced acceptor + L-Selenocysteine <=> L-Alanine + Selenide + Acceptor  (cytoplasm)
   Genes: CAC3291

8. O3-Acetyl-L-serine acetate-lyase (adding hydrogen sulfide), EC 2.5.1.47
   O-Acetyl-L-serine + Selenide => Acetate + H+ + L-Selenocysteine  (cytoplasm)
   Genes: Unassigned

9. O-phosphorylhomoserine:selenocysteine, EC 2.5.1.48
   0.03 H+ + L-Selenocysteine + O-Phosphorylhomoserine <=> Orthophosphate + L-Selenocystathionine  (cytoplasm)
   Genes: Unassigned

10. Selenocystathionine L-homocysteine-lyase (deaminating), EC 4.4.1.8
   H2O + 0.99 H+ + L-Selenocystathionine <=> NH3 + Pyruvate + Selenohomocysteine  (cytoplasm)
   Genes: Unassigned

11. O4-succinyl-L-homoserine:L-selenocysteine, EC 2.5.1.48
   O-Succinyl-L-homoserine + L-Selenocysteine <=> Succinate + 0.95 H+ + L-Selenocystathionine  (cytoplasm)
   Genes: Unassigned

12. O-Acetylhomoserine succinate-lyase (adding cysteine), EC 2.5.1.48
   O-Acetyl-L-homoserine + L-Selenocysteine => Acetate + H+ + L-Selenocystathionine  (cytoplasm)
   Genes: Unassigned